Lipopolysaccharide biosynthesis in Burkholderia mallei (strain SAVP1)

Class: Bacterial outer membrane biogenesis

Member: 2-dehydro-3-deoxyphosphooctonate aldolase, gene kdsA (BMASAVP1_A2194), UniProt A1V5K3, EC 2.5.1.55
  D-arabinose 5-phosphate + phosphoenolpyruvate + H2O = 3-deoxy-alpha-D-manno-2-octulosonate-8-phosphate + phosphate [RHEA:14053]
  Location: Cytoplasm
  Evidence for the pathway: by sequence model
Member: 3-deoxy-manno-octulosonate cytidylyltransferase, gene kdsB (BMASAVP1_A0571), UniProt A1V116, EC 2.7.7.38
  3-deoxy-alpha-D-manno-oct-2-ulosonate + CTP = CMP-3-deoxy-beta-D-manno-octulosonate + diphosphate [RHEA:23448]
  Location: Cytoplasm
  Evidence for the pathway: by sequence model
